ASPSCR1: pathway-derived functional interactions
Reactome functional interaction network. Organism: Homo sapiens.

- ASPSCR1 is acted on by [expression control] FOSL2, HNF4A, TCF7L2, USF1.
- ASPSCR1 is functionally linked, without direction, to [same complex] SLC2A4.
- ASPSCR1 is functionally linked, without direction, to [shared input] SNAP23, STX4, STXBP3, VAMP2.